Coagulation factor II (Thrombin) receptor-like 2 (gene F2RL2, UniProt A4IFB7, BMDBP02162)

Organism: Bos taurus
Type: enzyme
General function: Involved in G-protein coupled receptor activity

Associated metabolites
Cyanocobalamin